The Unnexin (Unx) Family (TC 1.A.138)

Transporter Classification Database family. Class 1: Channels/Pores; subclass 1.A: α-Type Channels.

The Unnexin (Unx) Family Cells of vertebrates and invertebrates express proteins specialized in membrane channel-based cell-cell communication that are absent in unicellular organisms. Members of the large-pore channel family in kinetoplastids, consisting of proteins called unnexins (Unx's) which share several structural features with innexins. Güiza et al. 2023 demonstrated that a unnexin1 protein (Unx1) is delivered to the cell membrane, displaying a topology consisting of four transmembrane domains with C and N termini on the cytoplasmic side and form large-pore channels that are permeable to small molecules including Ca2+ and DAPI. Low extracellular Ca2+/Mg2+ levels or extracellular alkalinization, but not mechanical stretching, increases channel activity. The Unx1 channel mediates the influx of Ca2+ and does not form intercellular dye coupling between HeLa Unx1 transfected cells. Unx1 channel function was further evidenced by its ability to mediate ionic currents when expressed in Xenopus oocytes. Downregulation of Unx1 mRNA with morpholine inhibited Trypanosoma cruzi invasion. Phylogenetic analysis revealed the presence of Unx1 homologs in other protozoan parasites, suggesting a conserved function for these channel parasites in other protists. Thus, Unx1 forms large-pore membrane channels (hemichannels but not gap junctions), which may serve as a diffusional pathway for ions and small molecules that are likely to be metabolic substrates or waste products, and signaling autocrine and paracrine molecules that could be involved in cell invasion (Güiza et al. 2023). This family may show sequence similarity and topology with TC family 1.A.101 as well as the Innexin family (TC# 1.A.25)